EC 2.4.1.21, starch synthase (SABIO-RK enzyme)
Other names: ADPG starch synthetase; ADPG-starch glucosyltransferase; ADP-glucose---starch glucosyltransferase; ADP-glucose:(1->4)-alpha-D-glucan 4-alpha-D-glucosyltransferase; adenosine diphosphate glucose-starch glucosyltransferase; adenosine diphosphoglucose-starch glucosyltransferase; ADP-glucose starch synthase; ADP-glucose synthase; ADP-glucose transglucosylase; ADP-glucose-starch glucosyltransferase; starch synthetase; ADP-glucose:1,4-alpha-D-glucan 4-alpha-D-glucosyltransferase
Class: Transferases > Glycosyltransferases > Hexosyltransferases

Reactions measured:
- (1,4-alpha-D-Glucosyl)n + ADP alpha-D-glucoside <-> ADP + (1,4-alpha-D-Glucosyl)n
- Amylose + ADP alpha-D-glucoside <-> ADP + Amylose
- Glycogen + ADP alpha-D-glucoside <-> ADP + Glycogen
- Amylopectin + ADP alpha-D-glucoside <-> ADP + Amylopectin
- Maltotriose + ADP alpha-D-glucoside <-> ADP + Maltotetraose